POLR3A: pathway-derived functional interactions
Reactome functional interaction network. Organism: Homo sapiens.

POLR3A acts on [expression control, same complex] POLR3E.
POLR3A acts on [expression control] AGBL5, ANG, BCL2, C17ORF99, CD79A, CD79B, HVCN1, LY86, PTPRC, TRIM41, TRIM7.
POLR3A is acted on by [activation] NFIA, NFIB, NFIC, NFIX, SSB.
POLR3A is acted on by [expression control] STAT1.
POLR3A is functionally linked, without direction, to [same complex, shared input] BDP1, BRF1, BRF2, GTF3A, GTF3C1, GTF3C2, GTF3C3, GTF3C4, GTF3C5, GTF3C6, POU2F1, SNAPC1, SNAPC2, SNAPC3, SNAPC4, SNAPC5, TBP, ZNF143.
POLR3A is functionally linked, without direction, to [same complex] CRCP, POLR1C, POLR1D, POLR2E, POLR2F, POLR2H, POLR2K, POLR2L, POLR3B, POLR3C, POLR3D, POLR3F, POLR3G, POLR3GL, POLR3H, POLR3K.